3,3',4,5'-tetrahydroxystilbene
organism not stated, Comparative Toxicogenomics Database, MeSH C041525

3,3',4,5'-tetrahydroxystilbene binds to protein:
- INSR (PMID 22298784)

3,3',4,5'-tetrahydroxystilbene results in decreased activity of protein:
- SYK (PMID 12444159)

3,3',4,5'-tetrahydroxystilbene results in increased activity of promoter:
- TNFRSF10B (PMID 21167276)

Interactions in context:
- 3,3',4,5'-tetrahydroxystilbene inhibits the reaction [TNF protein results in increased expression of CCND1 protein] (PMID 19631264)
- 3,3',4,5'-tetrahydroxystilbene inhibits the reaction [TNF protein results in increased expression of and results in increased activity of CDK2 protein] (PMID 19631264)
- 3,3',4,5'-tetrahydroxystilbene inhibits the reaction [TNF protein results in increased expression of and results in increased activity of CDK4 protein] (PMID 19631264)
- 3,3',4,5'-tetrahydroxystilbene promotes the reaction [TNF protein results in increased expression of CDKN1A protein] (PMID 19631264)
- IKBKB protein mutant form inhibits the reaction [3,3',4,5'-tetrahydroxystilbene inhibits the reaction [Tetradecanoylphorbol Acetate results in increased expression of PTGS2 protein]] (PMID 20584749)
- 3,3',4,5'-tetrahydroxystilbene inhibits the reaction [TNF protein results in increased phosphorylation of MAPK1 protein] (PMID 19631264)
- 3,3',4,5'-tetrahydroxystilbene inhibits the reaction [TNF protein results in increased phosphorylation of MAPK3 protein] (PMID 19631264)
- 3,3',4,5'-tetrahydroxystilbene inhibits the reaction [TNF protein results in increased phosphorylation of MAPK8 protein] (PMID 19631264)
- 3,3',4,5'-tetrahydroxystilbene inhibits the reaction [TNF protein results in increased secretion of MMP9 protein] (PMID 19631264)
- 2-(2-amino-3-methoxyphenyl)-4H-1-benzopyran-4-one inhibits the reaction [3,3',4,5'-tetrahydroxystilbene results in increased activity of TNFRSF10B promoter] (PMID 21167276)

Effects on cell and tissue processes:
- 3,3',4,5'-tetrahydroxystilbene affects the reaction [[Tetradecanoylphorbol Acetate co-treated with Calcimycin] affects regulation of cytokine production], in Mast Cells (PMID 23426871)
